3-benzyl-3,6 -disulfanyl- 6-(hydroxymethyl)-DKP (cpd33295) in ModelSEED biochemistry

formula C12H13N2O3S2, charge -1, mass 298.374; SMILES O=C1N[C@@](S)(CO)C(=O)N[C@@]1([S-])Cc1ccccc1; InChIKey VZGSJJJQZPTKGR-VXGBXAGGSA-M

Synonyms: 3-benzyl-3,6 -disulfanyl- 6-(hydroxymethyl)-diketopiperazine; 3-benzyl-3,6 -disulfanyl- 6-(hydroxymethyl)piperazine-2,5-dione; 3-benzyl-3,6 -dithio-6-(hydroxymethyl)-DKP; 3-benzyl-3,6 -dithio-6-(hydroxymethyl)-diketopiperazine; 3-benzyl-3,6 -dithio-6-(hydroxymethyl)piperazine-2,5-dione

MetaCyc CPD-17049

Formed in:
- 2 H2O + 3-benzyl-3,6 -bis(cysteinyl)- 6-(hydroxymethyl)-DKP => 2 NH3 + 2 Pyruvate + H+ + 3-benzyl-3,6 -disulfanyl- 6-(hydroxymethyl)-DKP (rxn41968)
Consumed in:
- O2 + H+ + 3-benzyl-3,6 -disulfanyl- 6-(hydroxymethyl)-DKP <=> H2O2 + 3-benzyl-3,6 -disulfide-6-(hydroxymethyl)-DKP (rxn43576, EC 1.8.3.2)